A KEGG ortholog group

Pathways
* map04900 (map04900)

Diseases
* Prohormone convertase 1/3 deficiency (H02105)
* Genetic obesity (H02106)

Functional classification
* KEGG Orthology (KO) > Brite Hierarchies > Protein families: metabolism > Peptidases and inhibitors
* KEGG Orthology (KO) > Brite Hierarchies > Protein families: genetic information processing > Chaperones and folding catalysts
* Enzymes > 3. Hydrolases > 3.4  Acting on peptide bonds (peptidases) > 3.4.21  Serine endopeptidases > 3.4.21.93  proprotein convertase 1
* Peptidases and inhibitors > Serine peptidases > Family S8: subtilisin family
* Chaperones and folding catalysts > Intramolecular chaperones > Subtilisin family

Name of this ortholog: proprotein convertase subtilisin/kexin type 1
KEGG ortholog K01359
Symbol: PCSK1
EC: 3.4.21.93

Genes in model organisms
* Homo sapiens (human): PCSK1
* Mus musculus (house mouse): Pcsk1
* Rattus norvegicus (rat): Pcsk1
* Danio rerio (zebrafish): pcsk1

References
* Choquet H et al. Genetic and functional characterization of PCSK1. Methods Mol Biol 768:247-53 (2011) doi:10.1007/978-1-61779-204-5_13
